Type: peptide

Targets:
1. CCR1 [CCR1] (agonist, full agonist; pKd 8.0-8.8; human; PMID 9336350, 9115216, 7545673)
2. CCR5 [CCR5] (agonist; human)

Ligand: [125I]CCL3 (human)